Gratiogenin
KEGG compound C08808

Properties:
Formula: C30H48O4
Exact mass: 472.3553
Mol weight: 472.6997

Classification:
Phytochemical compounds > Terpenoids > Triterpenoids (C30) > Others
Glycosides > O-glycosides > Saponins > Triterpenoid

Cross-references:
CAS: 7067-16-5
PubChem: 11001
ChEBI: 5540
3DMET: B02427
NIKKAJI: J16.182I
